Regulated entity: ENPP1
Type: protein
Organism: Homo sapiens
Identifier: P22413
Protein name: Ectonucleotide pyrophosphatase/phosphodiesterase family member 1

Curated causal relations that act on it:
1. HSPA1A (Heat shock 70 kDa protein 1A) up-regulates the quantity of ENPP1 by post transcriptional regulation.
  Evidence (PMID 19083193; Homo sapiens): We demonstrated the binding of heat shock protein 70 (HSP70) to ENPP1-3'UTR. Through this binding, HSP70 stabilizes ENPP1 mRNA and increases ENPP1 transcript and protein levels. This positive modulation of ENPP1 expression is paralleled by a reduced insulin-induced IR and IRS-1 phosphorylation.
2. HSPA1B (Heat shock 70 kDa protein 1B) up-regulates the quantity of ENPP1 by post transcriptional regulation.
  Evidence (PMID 19083193; Homo sapiens): We demonstrated the binding of heat shock protein 70 (HSP70) to ENPP1-3'UTR. Through this binding, HSP70 stabilizes ENPP1 mRNA and increases ENPP1 transcript and protein levels. This positive modulation of ENPP1 expression is paralleled by a reduced insulin-induced IR and IRS-1 phosphorylation.
3. FGF2 (Fibroblast growth factor 2) increases the expression of ENPP1 by transcriptional regulation (indirect).
  Evidence (PMID 19049325; Homo sapiens, MC3T3-E1(C4) cell): FGF2 increases PC-1 and Ank expression while inhibiting Tnap expression in primary pre-osteoblast cells. Additionally, we show that the induction of PC-1 by FGF2 is cell type specific and mediated by the transcription factor, Runx2.
4. RUNX2 (Runt-related transcription factor 2) increases the expression of ENPP1 by transcriptional regulation (indirect).
  Evidence (PMID 19049325; Homo sapiens, MC3T3-E1(C4) cell): FGF2 increases PC-1 and Ank expression while inhibiting Tnap expression in primary pre-osteoblast cells. Additionally, we show that the induction of PC-1 by FGF2 is cell type specific and mediated by the transcription factor, Runx2.
5. TGFB1 (Transforming growth factor beta-1 proprotein) increases the expression of ENPP1 by transcriptional regulation (indirect).
  Evidence (PMID 20930330; Homo sapiens, chondrocyte): TGF-β1 was shown to stimulate ANK and PC-1 expression in articular chondrocytes, and subsequent ePPi level, as well as to increase ePi uptake by inducing PiT-1 expression in a chondrogenic cell line.
6. IL1B (Interleukin-1 beta) represses the expression of ENPP1 by transcriptional regulation (indirect).
  Evidence (PMID 7479785; Homo sapiens): Interleukin 1 beta suppresses transforming growth factor-induced inorganic pyrophosphate (PPi) production and expression of the PPi-generating enzyme PC-1 in human chondrocytes. IL-1 beta may be an important regulator of mineralization in chondrocytes by inhibiting TGF beta-induced PPi production and PC-1 expression.